Pathway figure: Based on experimental data GDS3634, miR-205 expression effect on prostate cancer cell line, from NCBI public database browser, P value of 8 samples of Student's t-test, microarray data was applied as the link cost for predicted paths
Paper: Pathway Bridge Based Multiobjective Optimization Approach for Lurking Pathway Prediction. Rengjing Zhang, et al. Biomed Res Int. 2014;2014:351095. PMC4052696, Figure 7
Possible Homo sapiens genes, matched automatically to the figure's text: GNAS, JUP, CDON, PRKCD, TGFA

Caption: Based on experimental data GDS3634, miR-205 expression effect on prostate cancer cell line, from NCBI public database browser, P value of 8 samples of Student's t-test, microarray data was applied as the link cost for predicted paths. Searched on the pathway bridge that has been enriched through prostate cancer pathways, the top 10 out of 88 forecasted paths were picked for further biological meaning verification (Supplementary Table 1.2). One reasonable forecast shown in was miR205- PRKCE- CNA13- CDH1- PTPN14-OCIAD2. High correlated genes with OCIAD2 were distinguished as dashed lines (red for positive correlation and green for negative correlation). PRKCE, as one of the six target genes of miR205, was marked as the green box. Among the pathway bridge that consisted of protein nodes (dashed circles) and proteins' interactions (green lines), a shortest protein path with least DES cost was emphasized by red lines.
